Rap1 activation signaling (through cAMP and Epac) ( GPCR signaling (G alpha s, Epac and ERK) )
Source: INOH, through Pathway Commons. Organism: Homo sapiens.
Genes (4): RAP1A, RAP1B, RAPGEF3, RAPGEF4
Small molecules (3): 3',5'-cyclic AMP; GDP; GTP
These relations were computed from reaction records, so a cited paper may support only one of the underlying steps. Where INOH names a whole class, such as kinases, every member is listed, tested or not.

Binary relations derived from the pathway's reactions:
- 3',5'-cyclic AMP affects RAP1A [PMID 24701590]; RAP1B [PMID 21693435]; RAPGEF3, RAPGEF4.
- GDP is consumed under control of RAPGEF3, RAPGEF4 [PMID 9853756, 11752597, 17084085].
- GDP is used to produce GTP [PMID 9853756, 11752597, 17084085].
- Each of RAPGEF3, RAPGEF4 controls production of GTP [PMID 9853756, 11752597, 17084085].
- Found in complexes with one another: RAP1A, RAPGEF3.
- Found in complexes with one another: RAP1A, RAPGEF4.
- Found in complexes with one another: RAP1B, RAPGEF3.
- Found in complexes with one another: RAP1B, RAPGEF4.